EC 3.1.3.59: alkylacetylglycerophosphatase

Reaction catalysed:
- a 1-O-alkyl-2-acetyl-sn-glycerol 3-phosphate + H2O = a 1-O-alkyl-2-acetyl-sn-glycerol + phosphate
Comments:
- Involved in the biosynthesis of thrombocyte activating factor in animal tissues.
Class: Hydrolases (EC 3.-.-.-) > Acting on ester bonds (EC 3.1.-.-) > Phosphoric monoester hydrolases (EC 3.1.3.-)
Rhea reactions: a 1-O-alkyl-2-acetyl-sn-glycerol 3-phosphate + H2O = a 1-O-alkyl-2-acetyl-sn-glycerol + phosphate (RHEA:18221)
